Organism: Ligilactobacillus salivarius (strain UCC118) (Lactobacillus salivarius)

Sub-pathway: GMP from XMP (L-Gln route)
Step 1 of 1: GMP synthase [glutamine-hydrolyzing], gene guaA (LSL_1537), UniProt Q1WRY8, EC 6.3.5.2
  XMP + L-glutamine + ATP + H2O = GMP + L-glutamate + AMP + diphosphate + 2 H(+) [RHEA:11680]
  Evidence for the pathway: by sequence model

Pathway: GMP biosynthesis (purine metabolism) in Ligilactobacillus salivarius (strain UCC118) (Lactobacillus salivarius).
